Pathway figure: Perspective on Developing a Plant ‘Holobiont’ for Future Saline Agriculture
Paper: A Perspective on Developing a Plant ‘Holobiont’ for Future Saline Agriculture. Cheng-Gang Ren, et al. Front Microbiol. 2022;13:763014. PMC9120776, F3

Caption: Schematic diagram of the common symbiotic pathway (SYM) of nodulation and arbuscular mycorrhizal signals in legumes. The first known molecular component in the symbiotic pathway (SYM) signaling pathway is the receptor-like kinase DMI2 of M. truncatula (homologous to SYMRK of L. japonicus) (; ). The direct target of DMI2 is unclear, but it can be determined that the signal is transmitted to the nuclear membrane by a secondary messenger. There are three nucleoporins (NUP85, NUP133 and NENA) in L. japonicus, which continue to transmit symbiotic signals to the nucleus (). There is a recognized cation channel DMI1 on the nuclear membrane, the results have confirmed the role of DMI1 in the formation of Ca2+ oscillations, which has also been confirmed to participate in the conduction of this signal into the nucleus (). In the nucleus, the calmodulin-dependent kinase DMI3 (CCaMK in L. japonicus) is responsible for decoding the induced calcium oscillation signal (; ), and then, together with IPD3 (homolog of CYCLOPS in L. japonicus) (; ), it takes over the upstream signal and activates a set of downstream transcriptional regulators (NSP1, NSP2, and RAM1) (; ; ; ), these regulatory factors regulates the expression of genes related to nodulation and arbuscular mycorrhiza in the terminal, respectively.
